Type: synthetic organic

Targets:
- mechanistic target of rapamycin kinase [MTOR] (inhibitor, inhibition; pKi 8.0; human; PMID 30359003)
- mechanistic target of rapamycin kinase [MTOR] (inhibitor, inhibition, selective; pKd 9.6; human; PMID 30359003)
- phosphatidylinositol 3-kinase catalytic subunit type 3 [PIK3C3] (inhibitor, inhibition; pKd 5.6; human; PMID 30359003)
- phosphatidylinositol-4,5-bisphosphate 3-kinase catalytic subunit alpha [PIK3CA] (inhibitor, inhibition; pKi 5.4; human; PMID 30359003)
- phosphatidylinositol-4,5-bisphosphate 3-kinase catalytic subunit alpha [PIK3CA] (inhibitor, inhibition; pKd 6.0; human; PMID 30359003)

Ligand: PQR620